Complex: High-throughput cluster 21
Organism: Saccharomyces cerevisiae S288C
Source: YHTP2008, clusters from affinity purification and mass spectrometry

Subunits:
1. BET3
2. BET5
3. GSG1
4. KRE11
5. TRS120
6. TRS130
7. TRS20
8. TRS23
9. TRS31
10. TRS33

Related known complex: TRAPP (Transport Protein Particle) complex